# Cyp2c29 (Cytochrome P450 2C29, Q64458), Mus musculus

Lipid metabolism enzyme curated in SwissLipids (SLP:000001668). Curated reactions: 1.

1. 1 FMNH2 + 1 O2 + 1 (5Z,8Z,11Z,14Z)-eicosatetraenoate => 1 FMN + 1 14,15-epoxy-(5Z,8Z,11Z)-eicosatrienoate + 1 H2O + 1 H+ (RHEA:51473)